selC
Escherichia coli K-12 MG1655, RegulonDB 14.5

Location: 3836222-3836316, forward strand
Promoter sequences: the transcription start is the capital letter

Genes in order:
1. selC (b3658): tRNA-Sec(UCA)

Transcription units:
- selC, from promoter selCp, start -24 from selC, sequence aggcggaaaaaactgatctgggggatgtagaaactcaaggaagtagctataatgcgccccGcctccatgtagcaatcgagg. Strong evidence, PMID 1650339, 3062578.
